Pathway figure: Mitochondria as a target in cancer treatment
Paper: Mitochondria as a target in cancer treatment. Yu'e Liu, et al. MedComm (2020). 2020 Sep;1(2):129-139. PMC8491233, F2
Possible Homo sapiens genes, matched automatically to the figure's text: PTEN, FH, EGFR
Possible Mus musculus genes, matched automatically to the figure's text: Pten, fh, Egfr

Caption: Mitochondria reprogramming in tumor. Some oncoproteins or tumor suppressors function within mitochondria (such as IDH1/2, SDH, and FHs) generating oncogenic metabolites initiating tumor formation, and many others directly or indirectly affect mitochondrial function (mutations including but not limited to that in Pi3k/Akt /mTOR pathway, Tp53, and Myc) and reprograming mitochondria metabolism enabling tumor transformation
